A lipid-related gene of Mus musculus (LIPID MAPS Proteome Database).

EC Number: 3.1.2.4
KEGG pathways: Carbon metabolism
Reactome pathways: Branched-chain amino acid catabolism
GO function: 3-hydroxyisobutyryl-CoA hydrolase activity (IEA)
GO process: valine catabolic process (IEA)
GO component: extracellular vesicular exosome (IEA); mitochondrion (IDA)
Domains: ClpP/crotonase-like domain; Crontonase, C-terminal

Together, these records describe Hibch, 3-hydroxyisobutyryl-Coenzyme A hydrolase (Mus musculus).